Alfimeprase (USAN/INN)
KEGG drug D08848

[Properties]
* Formula: C985H1541N285O301S12
* Exact mass: 22562.0686
* Mol weight: 22576.31
* Type: Peptide
* Source: Agkistrodon contortrix contortrix
* Sequence: Ser Phe Pro Gln Arg Tyr Val Gln Leu Val Ile Val Ala Asp His Arg Met Asn Thr Lys Tyr Asn Gly Asp Ser Asp Lys Ile Arg Gln Trp Val His Gln Ile Val Asn Thr Ile Asn Glu Ile Tyr Arg Pro Leu Asn Ile Gln Phe Thr Leu Val Gly Leu Glu Ile Trp Ser Asn Gln Asp Leu Ile Thr Val Thr Ser Val Ser His Asp Thr Leu Ala Ser Phe Gly Asn Trp Arg Glu Thr Asp Leu Leu Arg Arg Gln Arg His Asp Asn Ala Gln Leu Leu Thr Ala Ile Asp Phe Asp Gly Asp Thr Val Gly Leu Ala Tyr Val Gly Gly Met Cys Gln Leu Lys His Ser Thr Gly Val Ile Gln Asp His Ser Ala Ile Asn Leu Leu Val Ala Leu Thr Met Ala His Glu Leu Gly His Asn Leu Gly Met Asn His Asp Gly Asn Gln Cys His Cys Gly Ala Asn Ser Cys Val Met Ala Ala Met Leu Ser Asp Gln Pro Ser Lys Leu Phe Ser Asp Cys Ser Lys Lys Lys Tyr Gln Thr Phe Leu Thr Val Asn Asn Pro Gln Cys Ile Leu Asn Lys Pro (Disulfide bridge: 116-196, 156-180, 158-163)

[Efficacy]
* Antithrombotic

[Comment]
* fibrinolytic zinc metalloproteinase

[Cross-references]
* CAS: 259074-76-5
* PubChem: 96025531
